Thiocolchicoside (INN)
KEGG drug D07276
Also called: Coltramyl (TN)

Properties:
Formula: C27H33NO10S
Exact mass: 563.1825
Mol weight: 563.62

Efficacy:
Muscle relaxant

Class:
Musculo-skeletal system agent
DG02029  Muscle relaxant
DG01974  Centrally acting muscle relaxant

Classification:
Anatomical Therapeutic Chemical (ATC) classification > M MUSCULO-SKELETAL SYSTEM > M03 MUSCLE RELAXANTS > M03B MUSCLE RELAXANTS, CENTRALLY ACTING AGENTS > M03BX Other centrally acting agents > M03BX05 Thiocolchicoside
Drug groups > Musculo-skeletal system agent > DG02029  Muscle relaxant > DG01974  Centrally acting muscle relaxant

Comment:
Colchicine derivative
ATC code: M03BX05

Cross-references:
CAS: 602-41-5
PubChem: 51091614
LigandBox: D07276
J-GLOBAL: J6.805E
